Equation: amicoumacin A + ATP = amicoumacin A 2-phosphate + ADP + H(+)
Left side:
- amicoumacin A [amicoumacin A(1+)]: CHEBI:144858; formula C20H30N3O7, charge 1; SMILES CC(C)C[C@H](NC(=O)[C@@H](O)[C@@H](O)[C@@H]([NH3+])CC(N)=O)[C@@H]1Cc2cccc(O)c2C(=O)O1
- ATP [ATP(4−)]: CHEBI:30616; formula C10H12N5O13P3, charge -4; SMILES Nc1ncnc2c1ncn2[C@@H]1O[C@H](COP(=O)([O-])OP(=O)([O-])OP(=O)([O-])[O-])[C@@H](O)[C@H]1O
Right side:
- amicoumacin A 2-phosphate [amicoumacin A 2-phosphate(1−)]: CHEBI:144859; formula C20H29N3O10P, charge -1; SMILES CC(C)C[C@H](NC(=O)[C@@H](OP(=O)([O-])[O-])[C@@H](O)[C@@H]([NH3+])CC(N)=O)[C@@H]1Cc2cccc(O)c2C(=O)O1
- ADP [ADP(3−)]: CHEBI:456216; formula C10H12N5O10P2, charge -3; SMILES Nc1ncnc2c1ncn2[C@@H]1O[C@H](COP(=O)([O-])OP(=O)([O-])[O-])[C@@H](O)[C@H]1O
- H(+) [hydron]: CHEBI:15378; formula H, charge 1; SMILES [H+]
Reaction SMILES (left to right): [H][C@@]1([C@H](CC(C)C)NC(=O)[C@@H](O)[C@@H](O)[C@@H]([NH3+])CC(N)=O)CC2=C(C(=O)O1)C(O)=CC=C2.NC1=NC=NC2=C1N=CN2[C@@H]1O[C@H](COP(=O)([O-])OP(=O)([O-])OP(=O)([O-])[O-])[C@@H](O)[C@H]1O>>[H][C@@]1([C@H](CC(C)C)NC(=O)[C@@H](OP(=O)([O-])[O-])[C@@H](O)[C@@H]([NH3+])CC(N)=O)CC2=C(C(=O)O1)C(O)=CC=C2.NC1=NC=NC2=C1N=CN2[C@@H]1O[C@H](COP(=O)([O-])OP(=O)([O-])[O-])[C@@H](O)[C@H]1O.[H+]
Status: approved, chemically balanced.

Enzymes curated in Swiss-Prot (1 proteins, 1 organisms):
- Bacillus subtilis (strain 168): amiN (O34640; physiological direction left-to-right; experimental; PMID:30181282)

Literature: PMID:30181282

Enzyme classification: EC 2.7.1.230, amicoumacin kinase
Cross-references: MetaCyc RXN-20941; KEGG R12530
Rhea entry RHEA:61588.
